Type: protein
Organism: Homo sapiens

Targets:
[this protein] up-regulates the activity of RNA Polymerase III (complex) by binding. PMID 9308965
[this protein] up-regulates the activity of TFIIIB (complex) by relocalization. PMID 8907699

Regulator: GTF3A
Identifier: Q92664
Protein name: Transcription factor IIIA